MNXR105493: ATP-binding Cassette (ABC)

Reaction: (9Z,12Z,15Z)-octadecatrienoate [side 1] + H(+) [side 2] + ADP [side 2] + phosphate [side 2] = (9Z,12Z,15Z)-octadecatrienoate [side 2] + ATP [side 2] + H2O [side 2]
Mass and charge balanced. Transport between compartments.
Compounds:
- (9Z,12Z,15Z)-octadecatrienoate (MNXM1108303; chebi:32387), C18H29O2, charge -1, SMILES CC/C=C\C/C=C\C/C=C\CCCCCCCC(=O)[O-]
- H(+) (MNXM1; mnx:PROTON), H, charge 1, SMILES [H+]
- ADP (MNXM40333; chebi:456216), C10H12N5O10P2, charge -3, SMILES NC1=NC=NC2=C1N=CN2[C@@H]1O[C@H](COP(=O)([O-])OP(=O)([O-])[O-])[C@@H](O)[C@H]1O
- phosphate (MNXM9; chebi:43474), HO4P, charge -2, SMILES [H]OP(=O)([O-])[O-]
- ATP (MNXM3; chebi:30616), C10H12N5O13P3, charge -4, SMILES NC1=NC=NC2=C1N=CN2[C@@H]1O[C@H](COP(=O)([O-])OP(=O)([O-])OP(=O)([O-])[O-])[C@@H](O)[C@H]1O
- H2O (WATER; mnx:WATER), H2O, charge 0, SMILES [H]O[H]
EC numbers: 3.A.1.211.1

The same reaction in each source database:
- BiGG r1521 (ATP-binding Cassette (ABC)): ADP C10H12N5O10P2 [cytosol] + H+ [cytosol] + Phosphate [cytosol] + Alpha-Linolenic acid, C18:3, n-3 [extracellular] = ATP C10H12N5O13P3 [cytosol] + H2O H2O [cytosol] + Alpha-Linolenic acid, C18:3, n-3 [cytosol]
- VMH r1521: Water [cytosol] + ATP [cytosol] + alpha-linolenate [cytosol] => h [cytosol] + ADP [cytosol] + hydrogenphosphate [cytosol] + alpha-linolenate [extracellular]
